Organism: Staphylococcus aureus (strain Newman)

Member: Formate--tetrahydrofolate ligase, gene fhs (NWMN_1625), UniProt A6QHR5, EC 6.3.4.3
  (6S)-5,6,7,8-tetrahydrofolate + formate + ATP = (6R)-10-formyltetrahydrofolate + ADP + phosphate [RHEA:20221]
  Evidence for the pathway: by sequence model
Member: Bifunctional protein FolD, gene folD (NWMN_0932), UniProt A6QFS2, EC 1.5.1.5, 3.5.4.9
  (6R)-5,10-methylene-5,6,7,8-tetrahydrofolate + NADP(+) = (6R)-5,10-methenyltetrahydrofolate + NADPH [RHEA:22812]
  (6R)-5,10-methenyltetrahydrofolate + H2O = (6R)-10-formyltetrahydrofolate + H(+) [RHEA:23700]
  Function: Catalyzes the oxidation of 5,10-methylenetetrahydrofolate to 5,10-methenyltetrahydrofolate and then the hydrolysis of 5,10-methenyltetrahydrofolate to 10-formyltetrahydrofolate.
  Evidence for the pathway: by sequence model
Member: Serine hydroxymethyltransferase, gene glyA (NWMN_2017), UniProt A6QIV7, EC 2.1.2.1
  (6R)-5,10-methylene-5,6,7,8-tetrahydrofolate + glycine + H2O = (6S)-5,6,7,8-tetrahydrofolate + L-serine [RHEA:15481]
  Cofactors: pyridoxal 5'-phosphate
  Location: Cytoplasm
  Evidence for the pathway: by sequence model

Pathway: tetrahydrofolate interconversion (one-carbon metabolism) in Staphylococcus aureus (strain Newman).
